MNXR186868: reaction in the MetaNetX namespace

Reaction: glandicoline A (MNXM1363673) + Reduced flavin (MNXM728242) + O2 (MNXM735438) = glandicoline B (MNXM1363717) + Flavin (MNXM729101) + H2O (WATER)
Not balanced or not checked.
Compounds:
- glandicoline A (MNXM1363673; seedM:cpd32899), C22H21N5O3, charge 0, SMILES C=CC(C)(C)C12CC(=O)C(=O)N3/C(=C/C4=CNC=N4)C(=O)NC31NC1=CC=CC=C12
- Reduced flavin (MNXM728242; seedM:cpd21035), C12H11N4O2*, charge 0, SMILES [*]N1C2=CC(C)=C(C)C=C2NC2C(=O)NC(=O)N=C21
- O2 (MNXM735438; chebi:15379), O2, charge 0, SMILES O=O
- glandicoline B (MNXM1363717; seedM:cpd35466), C22H21N5O4, charge 0, SMILES C=CC(C)(C)C12CC(=O)C(=O)N3/C(=C/C4=CNC=N4)C(=O)NC31N(O)C1=CC=CC=C12
- Flavin (MNXM729101; seedM:cpd11630), C12H9N4O2*, charge 0, SMILES [*]N1C2=CC(C)=C(C)C=C2N=C2C(=O)NC(=O)N=C21
- H2O (WATER; mnx:WATER), H2O, charge 0, SMILES [H]O[H]

The same reaction in each source database:
- ModelSEED rxn46424: O2 + Reduced flavin + glandicoline A = H2O + H+ + Flavin + glandicoline B
